MNXR169985: reaction in the MetaNetX namespace

Reaction: S-adenosyl-L-homocysteine (MNXM1102167) + H(+) (MNXM1) + 2-hydroxy-3-methoxy-estrone (MNXM745129) = S-adenosyl-L-methionine (MNXM1363767) + 2-hydroxyestrone (MNXM735147)
Mass and charge balanced.
Compounds:
- S-adenosyl-L-homocysteine (MNXM1102167; chebi:57856), C14H20N6O5S, charge 0, SMILES NC1=NC=NC2=C1N=CN2[C@@H]1O[C@H](CSCC[C@H]([NH3+])C(=O)[O-])[C@@H](O)[C@H]1O
- H(+) (MNXM1; mnx:PROTON), H, charge 1, SMILES [H+]
- 2-hydroxy-3-methoxy-estrone (MNXM745129; chebi:136980), C19H24O3, charge 0, SMILES COC1=CC2=C(C=C1O)[C@H]1CC[C@]3(C)C(=O)CC[C@H]3[C@@H]1CC2
- S-adenosyl-L-methionine (MNXM1363767; chebi:59789), C15H23N6O5S, charge 1, SMILES C[S+](CC[C@H]([NH3+])C(=O)[O-])C[C@H]1O[C@@H](N2C=NC3=C2N=CN=C3N)[C@H](O)[C@@H]1O
- 2-hydroxyestrone (MNXM735147; chebi:1156), C18H22O3, charge 0, SMILES C[C@]12CC[C@@H]3C4=C(C=C(O)C(O)=C4)CC[C@H]3[C@@H]1CCC2=O

The same reaction in each source database:
- Rhea 53108: 2-hydroxyestrone + S-adenosyl-L-methionine = 2-hydroxy-3-methoxy-estrone + S-adenosyl-L-homocysteine + H(+)
